Polr1g (MGI:MGI:1917583)
Organism: Mus musculus
Type: Gene Ontology causal activity model

Annotated activities:
- Polr1g acts causally upstream of or within rRNA transcription [PMID 15226435]
- Polr1g has protein binding; input Polr1a [PMID 15226435]
- Polr1g has protein binding; input Polr1e [PMID 15226435]
- Polr1g has protein binding; input Taf1a [PMID 15226435]
Other statements:
- Polr1g (located in nucleolus) [PMID 15226435]
- Polr1g (part of RNA polymerase I complex) [PMID 15226435]